A KEGG ortholog group

[Pathways]
* Oxidative phosphorylation (map00190)
* Metabolic pathways (map01100)
* Collecting duct acid secretion (map04966)
* Gastric acid secretion (map04971)

[Functional classification]
* Enzymes > 7. Translocases > 7.2  Catalysing the translocation of inorganic cations > 7.2.2  Linked to the hydrolysis of a nucleoside triphosphate > 7.2.2.19  H+/K+-exchanging ATPase

Name of this ortholog: H+/K+-exchanging ATPase subunit beta
KEGG ortholog K01543
Symbol: ATP4B
EC: 7.2.2.19

[Genes in model organisms]
* Homo sapiens (human): ATP4B
* Mus musculus (house mouse): Atp4b
* Rattus norvegicus (rat): Atp4b

[Cross-references]
* GO: 0008900
* TC: 3.A.3.1.2

[References]
* Geering K. The functional role of beta subunits in oligomeric P-type ATPases. J Bioenerg Biomembr 33:425-38 (2001) doi:10.1023/A:1010623724749
* Ma JY et al. cDNA cloning of the beta-subunit of the human gastric H,K-ATPase. Biochem Biophys Res Commun 180:39-45 (1991) PMID:1656976
